PTPN7: innate immunity interactions
Curated in InnateDB. Organism: Homo sapiens.

APP physically associates with PTPN7 (physical association). protein array, PMID 21832049